Prkdc: innate immunity interactions
Curated in InnateDB. Organism: Mus musculus.

- Aicda physically associates with Prkdc (physical association). coimmunoprecipitation, epithelial cell, pre-B-lymphocyte cell line, PMID 15634916